Reaction: ATP + L-Aspartate + tRNA(Asp) <-> Diphosphate + AMP + L-Aspartyl-tRNA(Asp) (SABIO-RK)

Chlamydia trachomatis: aspartate---tRNAAsn ligase (EC 6.1.1.23), aspS (O84546). Source: A single amidotransferase forms asparaginyl-tRNA and glutaminyl-tRNA in Chlamydia trachomatis (PMID 11585842).
  - tRNA(Asp) + ATP + L-Aspartate => Diphosphate + L-Aspartyl-tRNA(Asp) + AMP; rate law Michaelis-Menten; recombinant; pH 7.2, 37 °C; Km(tRNA(Asp)) 9.5e-07 ± 4e-07 M, concentration(L-Aspartate) 5e-05 M, concentration(ATP) 0.01 M, concentration(unknown compound) 0.02 mg/ml, concentration(tRNA(Asp)) 2e-05 M
Escherichia coli: aspartate---tRNA ligase (EC 6.1.1.12), aspS (P21889). Source: An aminoacyl-tRNA synthetase-like protein encoded by the Escherichia coli yadB gene glutamylates specifically tRNAAsp (PMID 15096594).
  - tRNA(Asp) + L-Aspartate + ATP => L-Aspartyl-tRNA(Asp) + Diphosphate + AMP; rate law Michaelis-Menten; pH 7.2; kcat 6.8 s^-1, kcat/Km(tRNA(Asp)) 3.4e+07 M^-1 s^-1, concentration(tRNA(Asp)) 0 to 2e-06 M, Km(tRNA(Asp)) 2e-07 M, concentration(ATP) 0.002 M
  - ATP + tRNA(Asp) + L-Aspartate => Diphosphate + AMP + L-Aspartyl-tRNA(Asp); rate law Michaelis-Menten; pH 7.2; concentration(tRNA(Asp)) 2e-06 M, kcat/Km(tRNA(Asp)) 3.1e+05 M^-1 s^-1, Km(L-Aspartate) 2.2e-05 M, kcat 6.8 s^-1, concentration(ATP) 0.002 M
Lactobacillus plantarum: aspartate---tRNA ligase (EC 6.1.1.12). Source: Purification and properties of the aspartyl ribonucleic acid synthetase of Lactobacillus arabinosus (PMID 13939000).
  - ATP + L-Aspartate + tRNA(Asp) => L-Aspartyl-tRNA(Asp) + Diphosphate + AMP; rate law Michaelis-Menten; pH 7.5, 37 °C; concentration(L-Aspartate) 0 to 0.08 M, Km(L-Aspartate) 0.009 M, concentration(ATP) 0.02 M, concentration(unknown compound) 0.005 mg/ml
  - ATP + L-Aspartate + tRNA(Asp) => Diphosphate + L-Aspartyl-tRNA(Asp) + AMP; rate law Michaelis-Menten; pH 7.5, 37 °C; concentration(ATP) 0 to 0.006 M, concentration(unknown compound) 0.004 mg/ml, Km(ATP) 0.0009 M, concentration(L-Aspartate) 0.03 M
  - L-Aspartate + tRNA(Asp) + ATP => Diphosphate + L-Aspartyl-tRNA(Asp) + AMP; rate law Michaelis-Menten; pH 7.5, 37 °C; Km(Mg2+) 0.009 M, concentration(unknown compound) 0.004 mg/ml, concentration(ATP) 0.003 M, concentration(Mg2+) 0 to 0.03 M, concentration(L-Aspartate) 0.03 M
Saccharomyces cerevisiae: aspartate---tRNA ligase (EC 6.1.1.12).
  - L-Aspartate + tRNA(Asp) + ATP => Diphosphate + AMP + L-Aspartyl-tRNA(Asp); recombinant; pH 7.5, 37 °C; concentration(L-Aspartate) 0.0001 M, concentration(tRNA(Asp)) 0.2 mg/ml, kcat 0.83 s^-1, concentration(ATP) 0.01 M, Km(ATP) 3e-05 M
  - tRNA(Asp) + L-Aspartate + ATP => L-Aspartyl-tRNA(Asp) + Diphosphate + AMP; recombinant; pH 7.2, 37 °C; Km(L-Aspartate) 0.0025 M, concentration(ATP) 0.002 M, kcat 27 s^-1, concentration(L-Aspartate) 0.01 M
Saccharomyces cerevisiae: aspartate---tRNA ligase (EC 6.1.1.12), DPS1 (P04802). Source: Mutation and evolution of the magnesium-binding site of a class II aminoacyl-tRNA synthetase (PMID 15170340).
  - tRNA(Asp) + ATP + L-Aspartate => AMP + L-Aspartyl-tRNA(Asp) + Diphosphate; kcat 0.007 s^-1, concentration(L-Aspartate) 0.0001 M, concentration(ATP) 0.01 M, concentration(tRNA(Asp)) 0.2 mg/ml, Km(ATP) 0.00175 M
  - tRNA(Asp) + L-Aspartate + ATP => Diphosphate + AMP + L-Aspartyl-tRNA(Asp); concentration(L-Aspartate) 0.01 M, Km(L-Aspartate) 0.0196 M, concentration(ATP) 0.002 M, kcat 6.1 s^-1
  - ATP + tRNA(Asp) + L-Aspartate => Diphosphate + L-Aspartyl-tRNA(Asp) + AMP; concentration(tRNA(Asp)) 3e-09 M, concentration(Enzyme) 1e-07 to 1e-05 M, Kd(tRNA(Asp)) 3e-08 M
  - L-Aspartate + ATP + tRNA(Asp) => L-Aspartyl-tRNA(Asp) + Diphosphate + AMP; concentration(tRNA(Asp)) 3e-09 M, Kd(tRNA(Asp)) 3e-08 M, concentration(Enzyme) 1e-07 to 1e-05 M
Saccharomyces cerevisiae: aspartate---tRNA ligase (EC 6.1.1.12), DPS1 (P04802). Source: Study of the arrangement of the functional domains along the yeast cytoplasmic aspartyl-tRNA synthetase (PMID 2647492).
  - L-Aspartate + ATP + tRNA(Asp) => L-Aspartyl-tRNA(Asp) + AMP + Diphosphate; pH 7.2, 30 °C; Km(L-Aspartate) 0.0005 M, Km(ATP) 0.00056 M, concentration(ATP) 0.0002 to 0.0006 M, Km(tRNA(Asp)) 4.1e-08 M, concentration(L-Aspartate) 0.00015 to 0.008 M, concentration(tRNA(Asp)) 2e-09 to 4e-07 M, specific enz. activity 0.0004083 mol s^-1 g^-1
  - tRNA(Asp) + ATP + L-Aspartate => L-Aspartyl-tRNA(Asp) + AMP + Diphosphate; recombinant; pH 7.2, 30 °C; concentration(L-Aspartate) 0.00015 to 0.008 M, Km(L-Aspartate) 0.00051 M, specific enz. activity 0.0004983 mol s^-1 g^-1, Km(tRNA(Asp)) 4.5e-08 M, concentration(tRNA(Asp)) 2e-09 to 4e-07 M, concentration(ATP) 0.0002 to 0.006 M, Km(ATP) 0.00056 M
  - tRNA(Asp) + ATP + L-Aspartate => AMP + Diphosphate + L-Aspartyl-tRNA(Asp); Km(ATP) 0.00054 M, Km(tRNA(Asp)) 4.3e-08 M, Km(L-Aspartate) 0.00042 M, specific enz. activity 0.000515 mol s^-1 g^-1, concentration(tRNA(Asp)) 2e-09 to 4e-07 M, concentration(L-Aspartate) 0.00015 to 0.008 M, concentration(ATP) 0.0002 to 0.006 M
  - ATP + tRNA(Asp) + L-Aspartate => L-Aspartyl-tRNA(Asp) + AMP + Diphosphate; Km(ATP) 0.00045 M, concentration(L-Aspartate) 0.00015 to 0.008 M, concentration(tRNA(Asp)) 2e-09 to 4e-06 M, Km(tRNA(Asp)) 2.6e-08 M, specific enz. activity 0.0005117 mol s^-1 g^-1, Km(L-Aspartate) 0.00052 M, concentration(ATP) 0.0002 to 0.006 M
  - tRNA(Asp) + L-Aspartate + ATP => L-Aspartyl-tRNA(Asp) + AMP + Diphosphate; concentration(ATP) 0.002 M, Km(L-Aspartate) 0.00016 M, specific enz. activity 0.001308 mol s^-1 g^-1, concentration(L-Aspartate) 0.00015 to 0.008 M
  - L-Aspartate + tRNA(Asp) + ATP => L-Aspartyl-tRNA(Asp) + AMP + Diphosphate; concentration(ATP) 0.0002 to 0.006 M, Km(ATP) 0.00022 M, concentration(L-Aspartate) 0.00015 to 0.008 M, Km(L-Aspartate) 0.00015 M, Km(tRNA(Asp)) 4.9e-08 M, concentration(tRNA(Asp)) 2e-09 to 4e-07 M, specific enz. activity 8.5e-05 mol s^-1 g^-1
  - tRNA(Asp) + L-Aspartate + ATP => AMP + Diphosphate + L-Aspartyl-tRNA(Asp); concentration(L-Aspartate) 0.00015 to 0.008 M, Km(L-Aspartate) 0.00055 M, specific enz. activity 0.0004483 mol s^-1 g^-1, Km(tRNA(Asp)) 3.2e-08 M, concentration(ATP) 0.0002 to 0.006 M, Km(ATP) 0.00053 M, concentration(tRNA(Asp)) 2e-09 to 4e-07 M
  - ATP + L-Aspartate + tRNA(Asp) => L-Aspartyl-tRNA(Asp) + Diphosphate + AMP; Km(L-Aspartate) 0.0006 M, concentration(L-Aspartate) 0.00015 to 0.008 M, concentration(ATP) 0.002 M, specific enz. activity 0.00035 mol s^-1 g^-1, Km(tRNA(Asp)) 6.5e-07 l g^-1 s^-1, concentration(tRNA(Asp)) 2e-12 to 4e-10 M
  - L-Aspartate + tRNA(Asp) + ATP => AMP + Diphosphate + L-Aspartyl-tRNA(Asp); pH 7.2, 30 °C; specific enz. activity 0.0001133 mol s^-1 g^-1, Km(L-Aspartate) 0.00051 M, Km(ATP) 2.8e-05 M, concentration(L-Aspartate) 8e-05 to 0.001 M, concentration(tRNA(Asp)) 0.8 mg/ml, concentration(ATP) 2e-05 to 0.004 M
  - L-Aspartate + ATP + tRNA(Asp) => L-Aspartyl-tRNA(Asp) + AMP + Diphosphate; recombinant; pH 7.2, 30 °C; Km(L-Aspartate) 0.00053 M, Km(ATP) 2.1e-05 M, concentration(tRNA(Asp)) 0.8 mg/ml, concentration(L-Aspartate) 8e-05 to 0.001 M, specific enz. activity 0.0001533 mol s^-1 g^-1, concentration(ATP) 2e-05 to 0.004 M
  - ATP + tRNA(Asp) + L-Aspartate => Diphosphate + L-Aspartyl-tRNA(Asp) + AMP; Km(ATP) 3e-05 M, concentration(tRNA(Asp)) 0.8 mg/ml, specific enz. activity 0.0001683 mol s^-1 g^-1, Km(L-Aspartate) 0.00056 M, concentration(L-Aspartate) 8e-05 to 0.001 M, concentration(ATP) 2e-05 to 0.004 M
  - ATP + L-Aspartate + tRNA(Asp) => Diphosphate + L-Aspartyl-tRNA(Asp) + AMP; Km(ATP) 2.2e-05 M, concentration(L-Aspartate) 8e-05 to 0.001 M, specific enz. activity 0.0001167 mol s^-1 g^-1, concentration(ATP) 2e-05 to 0.004 M, Km(L-Aspartate) 0.00035 M, concentration(tRNA(Asp)) 0.8 mg/ml
  - ATP + L-Aspartate + tRNA(Asp) => AMP + Diphosphate + L-Aspartyl-tRNA(Asp); Km(ATP) 2.1e-05 M, concentration(L-Aspartate) 8e-05 to 0.001 M, specific enz. activity 3.667e-05 mol s^-1 g^-1, concentration(ATP) 2e-05 to 0.004 M, concentration(tRNA(Asp)) 0.8 mg/ml, Km(L-Aspartate) 0.00014 M
  - tRNA(Asp) + ATP + L-Aspartate => AMP + Diphosphate + L-Aspartyl-tRNA(Asp); concentration(tRNA(Asp)) 0.8 mg/ml, concentration(ATP) 2e-05 to 0.004 M, specific enz. activity 0.0001517 mol s^-1 g^-1, Km(ATP) 1.8e-05 M, Km(L-Aspartate) 0.00066 M, concentration(L-Aspartate) 8e-05 to 0.001 M
Saccharomyces cerevisiae: aspartate---tRNA ligase (EC 6.1.1.12), DPS1 (P04802). Source: The active site of yeast aspartyl-tRNA synthetase: structural and functional aspects of the aminoacylation reaction (PMID 8313877).
  - ATP + tRNA(Asp) + L-Aspartate => Diphosphate + AMP + L-Aspartyl-tRNA(Asp); kcat 0.037 s^-1, concentration(L-Aspartate) 0.001 M, Km(ATP) 0.000121 M, concentration(tRNA(Asp)) 0.2 mg/ml
Saccharomyces cerevisiae: aspartate---tRNA ligase (EC 6.1.1.12), DPS1 (P04802), MSD1 (P15179). Source: The active site of yeast aspartyl-tRNA synthetase: structural and functional aspects of the aminoacylation reaction (PMID 8313877).
  - ATP + L-Aspartate + tRNA(Asp) => L-Aspartyl-tRNA(Asp) + AMP + Diphosphate; recombinant; pH 7.2, 37 °C; kcat 27 s^-1, Km(L-Aspartate) 0.0025 M, concentration(Diphosphate) 0.002 M, concentration(ATP) 0.002 M
  - ATP + L-Aspartate + tRNA(Asp) => Diphosphate + L-Aspartyl-tRNA(Asp) + AMP; Km(ATP) 0.00666 M, concentration(L-Aspartate) 0.001 M, concentration(tRNA(Asp)) 0.2 mg/ml, kcat 0.15 s^-1
  - L-Aspartate + tRNA(Asp) + ATP => Diphosphate + AMP + L-Aspartyl-tRNA(Asp); Km(ATP) 0.000555 M, concentration(tRNA(Asp)) 0.2 mg/ml, concentration(L-Aspartate) 0.001 M, kcat 0.15 s^-1
  - L-Aspartate + tRNA(Asp) + ATP => Diphosphate + L-Aspartyl-tRNA(Asp) + AMP; concentration(Diphosphate) 0.002 M, Km(L-Aspartate) 0.0196 M, concentration(ATP) 0.002 M, kcat 6.09 s^-1
  - ATP + L-Aspartate + tRNA(Asp) => AMP + Diphosphate + L-Aspartyl-tRNA(Asp); Km(L-Aspartate) 0.0143 M, kcat 0.27 s^-1, concentration(Diphosphate) 0.002 M, concentration(ATP) 0.002 M
  - ATP + tRNA(Asp) + L-Aspartate => L-Aspartyl-tRNA(Asp) + AMP + Diphosphate; kcat 2.3 s^-1, concentration(ATP) 0.002 M, concentration(Diphosphate) 0.002 M, Km(L-Aspartate) 0.047 M
  - L-Aspartate + tRNA(Asp) + ATP => AMP + Diphosphate + L-Aspartyl-tRNA(Asp); concentration(L-Aspartate) 0.001 M, concentration(tRNA(Asp)) 0.2 mg/ml, kcat 0.358 s^-1, Km(ATP) 7.5e-05 M
  - L-Aspartate + tRNA(Asp) + ATP => AMP + L-Aspartyl-tRNA(Asp) + Diphosphate; kcat 19.36 s^-1, concentration(Diphosphate) 0.002 M, concentration(ATP) 0.002 M, Km(L-Aspartate) 0.0091 M
  - tRNA(Asp) + L-Aspartate + ATP => Diphosphate + L-Aspartyl-tRNA(Asp) + AMP; concentration(ATP) 0.002 M, kcat 11.02 s^-1, Km(L-Aspartate) 0.03 M, concentration(Diphosphate) 0.002 M
  - ATP + L-Aspartate + tRNA(Asp) => AMP + Diphosphate + L-Aspartyl-tRNA(Asp); Km(ATP) 1.3e-05 M, kcat 0.086 s^-1, concentration(tRNA(Asp)) 0.2 mg/ml, concentration(L-Aspartate) 0.001 M
  - L-Aspartate + ATP + tRNA(Asp) => AMP + L-Aspartyl-tRNA(Asp) + Diphosphate; concentration(tRNA(Asp)) 0.2 mg/ml, kcat 0.046 s^-1, concentration(L-Aspartate) 0.001 M, Km(ATP) 9e-06 M
  - ATP + L-Aspartate + tRNA(Asp) => L-Aspartyl-tRNA(Asp) + Diphosphate + AMP; concentration(ATP) 0.002 M, kcat 20.52 s^-1, concentration(Diphosphate) 0.002 M, Km(L-Aspartate) 0.0089 M
  - L-Aspartate + ATP + tRNA(Asp) => AMP + L-Aspartyl-tRNA(Asp) + Diphosphate; Km(ATP) 1.2e-05 M, concentration(tRNA(Asp)) 0.2 mg/ml, concentration(L-Aspartate) 0.001 M, kcat 0.035 s^-1
  - tRNA(Asp) + L-Aspartate + ATP => Diphosphate + AMP + L-Aspartyl-tRNA(Asp); Km(L-Aspartate) 0.01 M, kcat 13.22 s^-1, concentration(Diphosphate) 0.002 M, concentration(ATP) 0.002 M
  - L-Aspartate + ATP + tRNA(Asp) => L-Aspartyl-tRNA(Asp) + Diphosphate + AMP; concentration(Diphosphate) 0.002 M, kcat 4.53 s^-1, concentration(ATP) 0.002 M, Km(L-Aspartate) 0.03 M
  - ATP + L-Aspartate + tRNA(Asp) => Diphosphate + AMP + L-Aspartyl-tRNA(Asp); Km(ATP) 0.000125 M, concentration(L-Aspartate) 0.001 M, kcat 0.055 s^-1, concentration(tRNA(Asp)) 0.2 mg/ml
  - L-Aspartate + ATP + tRNA(Asp) => AMP + L-Aspartyl-tRNA(Asp) + Diphosphate; concentration(ATP) 0.002 M, kcat 41.44 s^-1, Km(L-Aspartate) 0.0032 M, concentration(Diphosphate) 0.002 M
  - L-Aspartate + ATP + tRNA(Asp) => Diphosphate + AMP + L-Aspartyl-tRNA(Asp); concentration(tRNA(Asp)) 0.2 mg/ml, Km(L-Aspartate) 0.05 M, concentration(L-Aspartate) 0.001 M, Km(ATP) 0.00012 M, kcat 0.21 s^-1
  - L-Aspartate + ATP + tRNA(Asp) => L-Aspartyl-tRNA(Asp) + AMP + Diphosphate; kcat 0.62 s^-1, concentration(ATP) 0.002 M, concentration(Diphosphate) 0.002 M
  - L-Aspartate + ATP + tRNA(Asp) => AMP + L-Aspartyl-tRNA(Asp) + Diphosphate; Km(L-Aspartate) 0.05 M, Km(ATP) 0.00029 M, concentration(tRNA(Asp)) 0.2 mg/ml, concentration(L-Aspartate) 0.001 M, kcat 0.062 s^-1
  - L-Aspartate + tRNA(Asp) + ATP => AMP + L-Aspartyl-tRNA(Asp) + Diphosphate; Km(ATP) 0.001 M, Km(L-Aspartate) 4.2 M, kcat 0.82 s^-1, concentration(tRNA(Asp)) 0.2 mg/ml, concentration(L-Aspartate) 0.001 M
  - L-Aspartate + ATP + tRNA(Asp) => AMP + Diphosphate + L-Aspartyl-tRNA(Asp); concentration(L-Aspartate) 0.001 M, concentration(tRNA(Asp)) 0.2 mg/ml, Km(ATP) 2.7e-05 M, kcat 0.44 s^-1
  - ATP + L-Aspartate + tRNA(Asp) => AMP + L-Aspartyl-tRNA(Asp) + Diphosphate; concentration(ATP) 0.002 M, Km(L-Aspartate) 0.025 M, kcat 17.36 s^-1, concentration(Diphosphate) 0.002 M
  - ATP + tRNA(Asp) + L-Aspartate => L-Aspartyl-tRNA(Asp) + Diphosphate + AMP; concentration(tRNA(Asp)) 0.2 mg/ml, concentration(ATP) 0.002 M, Km(L-Aspartate) 0.08 M, kcat 10.69 s^-1, concentration(Diphosphate) 0.002 M, Km(ATP) 0.01 M
Saccharomyces cerevisiae: aspartate---tRNA ligase (EC 6.1.1.12), MSD1 (P15179), DPS1 (P04802). Source: The active site of yeast aspartyl-tRNA synthetase: structural and functional aspects of the aminoacylation reaction (PMID 8313877).
  - L-Aspartate + ATP + tRNA(Asp) => Diphosphate + AMP + L-Aspartyl-tRNA(Asp); recombinant; pH 7.5, 37 °C; concentration(L-Aspartate) 0.001 M, concentration(tRNA(Asp)) 0.2 mg/ml, kcat 0.83 s^-1, Km(ATP) 3e-05 M
  - ATP + L-Aspartate + tRNA(Asp) => Diphosphate + AMP + L-Aspartyl-tRNA(Asp); concentration(Diphosphate) 0.002 M, Km(L-Aspartate) 0.015 M, kcat 3.12 s^-1, concentration(ATP) 0.002 M
  - tRNA(Asp) + L-Aspartate + ATP => Diphosphate + L-Aspartyl-tRNA(Asp) + AMP; Km(ATP) 0.00645 M, kcat 0.1 s^-1, concentration(L-Aspartate) 0.001 M, concentration(tRNA(Asp)) 0.2 mg/ml
  - ATP + L-Aspartate + tRNA(Asp) => AMP + Diphosphate + L-Aspartyl-tRNA(Asp); concentration(Diphosphate) 0.002 M, kcat 0.82 s^-1, concentration(ATP) 0.002 M, Km(L-Aspartate) 0.01 M
  - L-Aspartate + tRNA(Asp) + ATP => AMP + Diphosphate + L-Aspartyl-tRNA(Asp); Km(L-Aspartate) 0.014 M, concentration(ATP) 0.002 M, kcat 16.16 s^-1, concentration(Diphosphate) 0.002 M
  - tRNA(Asp) + ATP + L-Aspartate => Diphosphate + L-Aspartyl-tRNA(Asp) + AMP; kcat 1.28 s^-1, Km(L-Aspartate) 0.0435 M, concentration(Diphosphate) 0.002 M, concentration(ATP) 0.002 M
  - L-Aspartate + tRNA(Asp) + ATP => Diphosphate + L-Aspartyl-tRNA(Asp) + AMP; concentration(L-Aspartate) 0.001 M, kcat 0.0073 s^-1, concentration(tRNA(Asp)) 0.2 mg/ml, Km(ATP) 0.00175 M
  - ATP + L-Aspartate + tRNA(Asp) => L-Aspartyl-tRNA(Asp) + AMP + Diphosphate; concentration(tRNA(Asp)) 0.2 mg/ml, concentration(L-Aspartate) 0.001 M, kcat 0.13 s^-1, Km(ATP) 0.0004 M
  - ATP + L-Aspartate + tRNA(Asp) => AMP + L-Aspartyl-tRNA(Asp) + Diphosphate; concentration(ATP) 0.002 M, concentration(Diphosphate) 0.002 M, kcat 6.34 s^-1, Km(L-Aspartate) 0.01 M
  - tRNA(Asp) + L-Aspartate + ATP => L-Aspartyl-tRNA(Asp) + AMP + Diphosphate; concentration(L-Aspartate) 0.001 M, concentration(tRNA(Asp)) 0.2 mg/ml, kcat 0.5 s^-1, Km(ATP) 0.00357 M
  - ATP + L-Aspartate + tRNA(Asp) => L-Aspartyl-tRNA(Asp) + Diphosphate + AMP; Km(L-Aspartate) 0.056 M, kcat 2.08 s^-1, concentration(ATP) 0.002 M, concentration(Diphosphate) 0.002 M
  - L-Aspartate + tRNA(Asp) + ATP => AMP + Diphosphate + L-Aspartyl-tRNA(Asp); concentration(Diphosphate) 0.002 M, kcat 3.11 s^-1, concentration(ATP) 0.002 M, Km(L-Aspartate) 0.166 M
  - tRNA(Asp) + L-Aspartate + ATP => L-Aspartyl-tRNA(Asp) + AMP + Diphosphate; concentration(Diphosphate) 0.002 M, Km(L-Aspartate) 0.0555 M, kcat 0.82 s^-1, concentration(ATP) 0.002 M
  - tRNA(Asp) + ATP + L-Aspartate => Diphosphate + L-Aspartyl-tRNA(Asp) + AMP; Km(ATP) 0.000105 M, concentration(L-Aspartate) 0.001 M, concentration(tRNA(Asp)) 0.2 mg/ml, kcat 0.0029 s^-1
  - tRNA(Asp) + L-Aspartate + ATP => Diphosphate + AMP + L-Aspartyl-tRNA(Asp); concentration(Diphosphate) 0.002 M, concentration(ATP) 0.002 M, Km(L-Aspartate) 0.0625 M, kcat 2.43 s^-1
  - L-Aspartate + tRNA(Asp) + ATP => AMP + L-Aspartyl-tRNA(Asp) + Diphosphate; kcat 5.27 s^-1, concentration(Diphosphate) 0.002 M, concentration(ATP) 0.002 M, Km(L-Aspartate) 0.0555 M
  - L-Aspartate + ATP + tRNA(Asp) => L-Aspartyl-tRNA(Asp) + AMP + Diphosphate; concentration(L-Aspartate) 0.001 M, Km(ATP) 0.000133 M, concentration(tRNA(Asp)) 0.2 mg/ml, kcat 0.012 s^-1
  - L-Aspartate + ATP + tRNA(Asp) => L-Aspartyl-tRNA(Asp) + AMP + Diphosphate; concentration(L-Aspartate) 0.001 M, concentration(tRNA(Asp)) 0.2 mg/ml, Km(ATP) 0.000118 M, kcat 0.19 s^-1
  - L-Aspartate + ATP + tRNA(Asp) => AMP + Diphosphate + L-Aspartyl-tRNA(Asp); kcat 21.91 s^-1, concentration(Diphosphate) 0.002 M, Km(L-Aspartate) 0.018 M, concentration(ATP) 0.002 M
  - ATP + L-Aspartate + tRNA(Asp) => L-Aspartyl-tRNA(Asp) + Diphosphate + AMP; Km(ATP) 0.0083 M, Km(L-Aspartate) 58.8 M, kcat 10 s^-1, concentration(ATP) 0.002 M, concentration(Diphosphate) 0.002 M
  - tRNA(Asp) + L-Aspartate + ATP => Diphosphate + AMP + L-Aspartyl-tRNA(Asp); kcat 9.83 s^-1, concentration(Diphosphate) 0.002 M, concentration(ATP) 0.002 M, Km(L-Aspartate) 0.00714 M
  - L-Aspartate + ATP + tRNA(Asp) => L-Aspartyl-tRNA(Asp) + Diphosphate + AMP; Km(ATP) 5.75e-05 M, concentration(L-Aspartate) 0.001 M, kcat 0.01 s^-1, concentration(tRNA(Asp)) 0.2 mg/ml
  - L-Aspartate + tRNA(Asp) + ATP => AMP + Diphosphate + L-Aspartyl-tRNA(Asp); kcat 15.5 s^-1, concentration(ATP) 0.002 M, concentration(Diphosphate) 0.002 M, Km(L-Aspartate) 0.059 M
  - L-Aspartate + tRNA(Asp) + ATP => L-Aspartyl-tRNA(Asp) + Diphosphate + AMP; kcat 0.087 s^-1, concentration(tRNA(Asp)) 0.2 mg/ml, Km(ATP) 6e-06 M, concentration(L-Aspartate) 0.001 M
  - ATP + L-Aspartate + tRNA(Asp) => AMP + L-Aspartyl-tRNA(Asp) + Diphosphate; kcat 6.5 s^-1, concentration(Diphosphate) 0.002 M, concentration(ATP) 0.002 M, Km(L-Aspartate) 0.111 M
  - tRNA(Asp) + L-Aspartate + ATP => AMP + Diphosphate + L-Aspartyl-tRNA(Asp); concentration(tRNA(Asp)) 0.2 mg/ml, kcat 0.096 s^-1, Km(ATP) 2.6e-05 M, concentration(L-Aspartate) 0.001 M
  - L-Aspartate + tRNA(Asp) + ATP => AMP + Diphosphate + L-Aspartyl-tRNA(Asp); Km(L-Aspartate) 0.15 M, concentration(tRNA(Asp)) 0.2 mg/ml, Km(ATP) 0.000285 M, kcat 0.15 s^-1, concentration(L-Aspartate) 0.001 M
  - ATP + L-Aspartate + tRNA(Asp) => AMP + Diphosphate + L-Aspartyl-tRNA(Asp); concentration(ATP) 0.002 M, concentration(Diphosphate) 0.002 M, kcat 15.7 s^-1
  - L-Aspartate + ATP + tRNA(Asp) => AMP + Diphosphate + L-Aspartyl-tRNA(Asp); kcat 2.7 s^-1, concentration(ATP) 0.002 M, concentration(Diphosphate) 0.002 M
  - ATP + tRNA(Asp) + L-Aspartate => Diphosphate + AMP + L-Aspartyl-tRNA(Asp); concentration(ATP) 0.002 M, kcat 27 s^-1, concentration(Diphosphate) 0.002 M
Thermococcus kodakaraensis: aspartate---tRNA ligase (EC 6.1.1.12), aspS (Q52428). Source: Expanding tRNA recognition of a tRNA synthetase by a single amino acid change (PMID 12730374).
  - L-Aspartate + tRNA(Asp) + ATP => L-Aspartyl-tRNA(Asp) + AMP + Diphosphate; rate law Michaelis-Menten; pH 6, 60 °C; concentration(L-Aspartate) 0.00015 M, Km(tRNA(Asp)) 1.4e-06 ± 2e-07 M, kcat/Km(tRNA(Asp)) 4.5e+04 M^-1 s^-1, concentration(tRNA(Asp)) 0 to 3e-06 M, concentration(unknown compound) 1e-07 to 1.5e-07 M, kcat 0.061 ± 0.004 s^-1, concentration(ATP) 0.01 M
  - L-Aspartate + ATP + tRNA(Asp) => L-Aspartyl-tRNA(Asp) + Diphosphate + AMP; concentration(Enzyme) 1e-07 to 1.5e-07 M, concentration(ATP) 0.01 M, kcat/Km(tRNA(Asp)) 2.6e+04 M^-1 s^-1, kcat 0.116 ± 0.005 s^-1, Km(tRNA(Asp)) 4.5e-06 ± 5e-07 M, concentration(L-Aspartate) 0.00015 M, concentration(tRNA(Asp)) 0 to 2e-05 M
Thermus thermophilus: aspartate---tRNA ligase (EC 6.1.1.12).
  - ATP + L-Aspartate + tRNA(Asp) => AMP + L-Aspartyl-tRNA(Asp) + Diphosphate; recombinant; pH 7.2, 70 °C; Km(L-Aspartate) 3e-05 M, concentration(tRNA(Asp)) 1e-05 M, concentration(L-Aspartate) 3e-06 to 4e-05 M, concentration(unknown compound) 0.0001 to 0.001 mg/ml, concentration(ATP) 0.0002 M
  - L-Aspartate + ATP + tRNA(Asp) => L-Aspartyl-tRNA(Asp) + Diphosphate + AMP; recombinant; pH 7.2, 70 °C; Km(L-Aspartate) 5e-06 M, concentration(ATP) 0.0002 M, concentration(tRNA(Asp)) 1e-05 M, concentration(unknown compound) 0.0002 to 0.002 mg/ml, concentration(L-Aspartate) 3e-06 to 4e-05 M
  - tRNA(Asp) + ATP + L-Aspartate => Diphosphate + L-Aspartyl-tRNA(Asp) + AMP; recombinant; pH 7.2, 70 °C; Km(ATP) 0.00028 M, concentration(tRNA(Asp)) 1e-05 M, concentration(L-Aspartate) 4e-05 M, concentration(ATP) 3e-06 to 0.0002 M, concentration(unknown compound) 0.0001 to 0.001 mg/ml
  - L-Aspartate + ATP + tRNA(Asp) => Diphosphate + L-Aspartyl-tRNA(Asp) + AMP; recombinant; pH 7.2, 70 °C; concentration(ATP) 3e-06 to 0.0002 M, concentration(tRNA(Asp)) 1e-05 M, concentration(L-Aspartate) 4e-05 M, concentration(unknown compound) 0.0002 to 0.002 mg/ml, Km(ATP) 3.3e-05 M
  - L-Aspartate + tRNA(Asp) + ATP => Diphosphate + AMP + L-Aspartyl-tRNA(Asp); recombinant; pH 7.2, 70 °C; concentration(tRNA(Asp)) 2e-08 to 1e-05 M, concentration(L-Aspartate) 8e-06 M, kcat/Km(tRNA(Asp)) 9e+07 M^-1 s^-1, concentration(ATP) 0.0002 M, kcat 2.7 s^-1, concentration(unknown compound) 0.0001 to 0.001 mg/ml, Km(tRNA(Asp)) 3e-08 M
Thermus thermophilus: aspartate---tRNA ligase (EC 6.1.1.12), aspS2 (Q9LCY8). Source: Thermus thermophilus contains an eubacterial and an archaebacterial aspartyl-tRNA synthetase (PMID 10727213).
  - tRNA(Asp) + ATP + L-Aspartate => Diphosphate + L-Aspartyl-tRNA(Asp) + AMP; recombinant; pH 7.2, 70 °C; concentration(tRNA(Asp)) 2e-08 to 1e-05 M, concentration(ATP) 0.0002 M, kcat 0.24 s^-1, concentration(L-Aspartate) 8e-06 M, kcat/Km(tRNA(Asp)) 3.3e+06 M^-1 s^-1, Km(tRNA(Asp)) 7.3e-08 M, concentration(unknown compound) 0.0002 to 0.002 mg/ml